# sgcXBCQAER

Organism: Escherichia coli K-12 MG1655
Source: RegulonDB 14.5
Location: 4526106-4531651, reverse strand
Promoter sequences: the transcription start is the capital letter

Genes in order:
1. sgcX (b4305): KpLE2 phage-like element; putative endoglucanase with Zn-dependent exopeptidase domain
2. sgcB (b4565): putative PTS enzyme IIB component SgcB
3. sgcC (b4304): putative PTS enzyme IIC component SgcC
4. sgcQ (b4303): KpLE2 phage-like element; putative nucleoside triphosphatase
5. sgcA (b4302): putative PTS enzyme IIA component SgcA
6. sgcE (b4301): KpLE2 phage-like element; putative epimerase SgcE
7. sgcR (b4300): KpLE2 phage-like element; putative DNA-binding transcriptional regulator SgcR

Transcription units:
- sgcX, sgcB, sgcC, sgcQ, sgcA, sgcE, sgcR; activated by CRP-cyclic-AMP; repressed by SlyA. Weak evidence.
